Reaction: UDP-N-acetyl-D-galactosaminuronic acid + ATP + L-Glutamine + H2O <=> UDP-2-acetamido-2-deoxy-alpha-D-galacturonamide + AMP + L-Glutamate + Diphosphate
KEGG reaction R12590

Equation
UDP-N-acetyl-D-galactosaminuronic acid + ATP + L-Glutamine + H2O <=> UDP-2-acetamido-2-deoxy-alpha-D-galacturonamide + AMP + L-Glutamate + Diphosphate

Compounds
- H2O (C00001, H2O)
- ATP (C00002, C10H16N5O13P3)
- Diphosphate (C00013, H4P2O7)
- AMP (C00020, C10H14N5O7P)
- L-Glutamate (C00025, C5H9NO4)
- L-Glutamine (C00064, C5H10N2O3)
- UDP-N-acetyl-D-galactosaminuronic acid (C13952, C17H25N3O18P2)
- UDP-2-acetamido-2-deoxy-alpha-D-galacturonamide (C22245, C17H26N4O17P2)

Substrate-product pairs
- UDP-N-acetyl-D-galactosaminuronic acid / UDP-2-acetamido-2-deoxy-alpha-D-galacturonamide (RC02596)

Pathways
- O-Antigen nucleotide sugar biosynthesis (map00541)
- Metabolic pathways (map01100)
- Biosynthesis of nucleotide sugars (map01250)

Enzymes
- (EC 6.3.5.-)

Orthologs
- glutamine-dependent amidotransferase (wbpS, K24327)

Comment
- glutamine-dependent amidotransferase
